One subsystem of Published model iAN840m, a genome-scale metabolic model of an organism that the file does not name: 74 reactions and 70 genes.
The model file names no subsystems; reactions are grouped by the subsystem or pathway that their identifiers have in BiGG, VMH, KEGG or MetaCyc, so a group may be only a fragment of its pathway.

1. S Propane 1,2 diol facilitated transport
   S Propane 1 2 diol [extra_organism] ⇌ S Propane 1 2 diol [cytosol]
   Genes: gapfilled

2. arabinose 5 phosphate isomerase, EC 5.3.1.13
   D Ribulose 5 phosphate ⇌ D Arabinose 5 phosphate  (cytosol)
   Genes: gutQ1

3. N Acetylneuraminate lyase, EC 4.1.3.3
   N Acetylneuraminate ⇌ N Acetyl D mannosamine + Pyruvate_C3H3O3  (cytosol)
   Genes: dapA1

4. N acetyl D mannosamine kinase, EC 2.7.1.60
   N Acetyl D mannosamine + ATP_C10H12N5O13P3 → N Acetyl D mannosamine 6 phosphate + ADP_C10H12N5O10P2 + H_H  (cytosol)
   Genes: nagC7

5. galactokinase, EC 2.7.1.6
   ATP_C10H12N5O13P3 + D Galactose ⇌ ADP_C10H12N5O10P2 + alpha D Galactose 1 phosphate + H_H  (cytosol)
   Genes: galK

6. Propionate_kinase, EC 2.7.2.15
   ADP_C10H12N5O10P2 + Propanoyl phosphate ⇌ ATP_C10H12N5O13P3 + Propionate n C30  (cytosol)
   Genes: ackA

7. 2 dehydro 3 deoxygluconokinase, EC 2.7.1.178, 2.7.1.45
   2 Dehydro 3 deoxy D gluconate + ATP_C10H12N5O13P3 → 2 Dehydro 3 deoxy D gluconate 6 phosphate + ADP_C10H12N5O10P2 + H_H  (cytosol)
   Genes: kdgK

8. ribokinase, EC 2.7.1.15
   ATP_C10H12N5O13P3 + D Ribose ⇌ ADP_C10H12N5O10P2 + H_H + alpha D Ribose 5 phosphate  (cytosol)
   Genes: rbsK1 or rbsK5

9. xylulokinase, EC 2.7.1.17
   ATP_C10H12N5O13P3 + D Xylulose ⇌ ADP_C10H12N5O10P2 + H_H + D Xylulose 5 phosphate  (cytosol)
   Genes: xylB1 or xylB2

10. 2 dehydro D gluconate reductase (NADH)
   2 Dehydro D gluconate + H_H + Nicotinamide adenine dinucleotide reduced → D Gluconate + NAD+  (cytosol)
   Genes: ldhA3

11. 5 dehydro D gluconate reductase, EC 1.1.1, 1.1.1.69
   5 Dehydro D gluconate + H_H + Nicotinamide adenine dinucleotide phosphate reduced ⇌ D Gluconate + NADP+  (cytosol)
   Genes: idnO

12. gluconokinase, EC 2.7.1.12
   ATP_C10H12N5O13P3 + D Gluconate → 6 Phospho D gluconate + ADP_C10H12N5O10P2 + H_H  (cytosol)
   Genes: gntV or idnK

13. 2 dehydro D gluconate reductase (NADPH), EC 1.1.1.215
   2 Dehydro D gluconate + H_H + Nicotinamide adenine dinucleotide phosphate reduced → D Gluconate + NADP+  (cytosol)
   Genes: ldhA3

14. 2 dehydro L gulonate reductase (NADH)
   2 Dehydro L gulonate + H_H + Nicotinamide adenine dinucleotide reduced → L Idonate + NAD+  (cytosol)
   Genes: ldhA3

15. 2 dehydro L gulonate reductase (NADPH)
   2 Dehydro L gulonate + H_H + Nicotinamide adenine dinucleotide phosphate reduced → L Idonate + NADP+  (cytosol)
   Genes: ldhA3

16. alcohol dehydrogenase (glycerol), EC 1.1.1.21, 1.1.1.72
   D Glyceraldehyde + H_H + Nicotinamide adenine dinucleotide reduced ⇌ Glycerol_C3H8O3 + NAD+  (cytosol)
   Genes: adhC or adhE

17. glycerol_kinase, EC 2.7.1.30
   ATP_C10H12N5O13P3 + Glycerol_C3H8O3 → ADP_C10H12N5O10P2 + Glycerol 3 phosphate + H_H  (cytosol)
   Genes: glpK1 or glpK2

18. 2,5 diketo D gluconate reductase
   2 5 diketo D gluconate + H_H + Nicotinamide adenine dinucleotide phosphate reduced → 2 Dehydro L gulonate + NADP+  (cytosol)
   Genes: dkgA and dkgB

19. 2,5 diketo D gluconate reductase (NADH)
   2 5 diketo D gluconate + H_H + Nicotinamide adenine dinucleotide reduced → 5 Dehydro D gluconate + NAD+  (cytosol)
   Genes: ldhA3

20. 2,5 diketo D gluconate reductase (NADPH), EC 1.1.1, 1.1.1.215
   2 5 diketo D gluconate + H_H + Nicotinamide adenine dinucleotide phosphate reduced → 5 Dehydro D gluconate + NADP+  (cytosol)
   Genes: ldhA3

21. glycerol 3 phosphate dehydrogenase (NADP), EC 1.1.1.94
   Dihydroxyacetone phosphate + H_H + Nicotinamide adenine dinucleotide phosphate reduced → Glycerol 3 phosphate + NADP+  (cytosol)
   Genes: gpsA

22. Hydroxypyruvate reductase (NADH), EC 1.1.1.26, 1.1.1.29, 1.1.1.81
   H_H + Hydroxypyruvate_C3H3O4 + Nicotinamide adenine dinucleotide reduced → R Glycerate + NAD+  (cytosol)
   Genes: ldhA2

23. Hydroxypyruvate reductase (NADPH), EC 1.1.1, 1.1.1.79, 1.1.1.81
   H_H + Hydroxypyruvate_C3H3O4 + Nicotinamide adenine dinucleotide phosphate reduced → R Glycerate + NADP+  (cytosol)
   Genes: ldhA2

24. mannitol 1 phosphate 5 dehydrogenase, EC 1.1.1.17
   D Mannitol 1 phosphate + NAD+ ⇌ D Fructose 6 phosphate + H_H + Nicotinamide adenine dinucleotide reduced  (cytosol)
   Genes: mtlD2

25. mannose 6 phosphate isomerase, EC 5.3.1.8
   D Mannose 6 phosphate ⇌ D Fructose 6 phosphate  (cytosol)
   Genes: manA

26. Mannonate_oxidoreductase, EC 1.1.1.57
   D Mannonate + NAD+ ⇌ D Fructuronate + H_H + Nicotinamide adenine dinucleotide reduced  (cytosol)
   Genes: mtlD1

27. glucuronate isomerase (D glucuronate), EC 5.3.1.12
   D Glucuronate ⇌ D Fructuronate  (cytosol)
   Genes: uxaC

28. tagaturonate_reductase, EC 1.1.1.58
   D Altronate + NAD+ ⇌ H_H + Nicotinamide adenine dinucleotide reduced + D Tagaturonate  (cytosol)
   Genes: uxaB

29. glucuronate isomerase (D galacturonate), EC 5.3.1.12
   D Galacturonate ⇌ D Tagaturonate  (cytosol)
   Genes: uxaC

30. L ribulose phosphate 4 epimerase, EC 5.1.3.4
   L Ribulose 5 phosphate ⇌ D Xylulose 5 phosphate  (cytosol)
   Genes: YP0360 or YP2029

31. phosphopentomutase, EC 5.4.2, 5.4.2.2, 5.4.2.7
   alpha D Ribose 1 phosphate ⇌ alpha D Ribose 5 phosphate  (cytosol)
   Genes: deoB

32. fructose 1 phosphate kinase, EC 2.7.1.56
   ATP_C10H12N5O13P3 + D Fructose 1 phosphate → ADP_C10H12N5O10P2 + D Fructose 1 6 bisphosphate + H_H  (cytosol)
   Genes: fruK

33. Phosphofructokinase, EC 2.7.1.11, 2.7.1.144, 2.7.1.56
   ATP_C10H12N5O13P3 + D Tagatose 6 phosphate → ADP_C10H12N5O10P2 + H_H + D Tagatose 1 6 biphosphate  (cytosol)
   Genes: agaZ or pfkA

34. Tagatose bisphosphate aldolase, EC 4.1.2.40
   D Tagatose 1 6 biphosphate ⇌ Dihydroxyacetone phosphate + Glyceraldehyde 3 phosphate  (cytosol)
   Genes: gatY

35. Rhamnulose 1 phosphate aldolase, EC 4.1.2.19
   L Rhamnulose 1 phosphate ⇌ Dihydroxyacetone phosphate + L Lactaldehyde  (cytosol)
   Genes: rhaD

36. L ribulokinase (L ribulose), EC 2.7.1.16
   ATP_C10H12N5O13P3 + L Ribulose → ADP_C10H12N5O10P2 + H_H + L Ribulose 5 phosphate  (cytosol)
   Genes: araB1

37. L xylulose 5 phosphate 3 epimerase, EC 5.-.-.-, 5.1.3.22
   L Xylulose 5 phosphate ⇌ L Ribulose 5 phosphate  (cytosol)
   Genes: sgbU

38. rhamnulokinase, EC 2.7.1.5
   ATP_C10H12N5O13P3 + L Rhamnulose → ADP_C10H12N5O10P2 + H_H + L Rhamnulose 1 phosphate  (cytosol)
   Genes: rhaB

39. UDPglucose hexose 1 phosphate uridylyltransferase, EC 2.7.7.12
   alpha D Galactose 1 phosphate + UDPglucose_C15H22N2O17P2 ⇌ D Glucose 1 phosphate + UDPgalactose_C15H22N2O17P2  (cytosol)
   Genes: galT

40. Maltodextrin phosphorylase (maltopentaose), EC 2.4.1.1
   Maltopentaose_C30H52O26 + Phosphate_HO4P ⇌ D Glucose 1 phosphate + Maltotetraose_C24H42O21  (cytosol)
   Genes: glgP

41. Maltodextrin phosphorylase (maltohexaose), EC 2.4.1.1
   Maltohexaose_C36H62O31 + Phosphate_HO4P ⇌ D Glucose 1 phosphate + Maltopentaose_C30H52O26  (cytosol)
   Genes: glgP

42. Maltodextrin phosphorylase (maltoheptaose), EC 2.4.1.1
   Maltoheptaose_C42H72O36 + Phosphate_HO4P ⇌ D Glucose 1 phosphate + Maltohexaose_C36H62O31  (cytosol)
   Genes: glgP

43. phosphoglucomutase, EC 5.4.2.2, 5.4.2.5, 5.4.2.8
   D Glucose 1 phosphate ⇌ D Glucose 6 phosphate  (cytosol)
   Genes: pgm

44. Amylomaltase_(maltohexaose), EC 2.4.1.25
   Maltose_C12H22O11 + Maltohexaose_C36H62O31 → D Glucose + Maltoheptaose_C42H72O36  (cytosol)
   Genes: malQ

45. Maltodextrin glucosidase (maltoheptaose), EC 3.2.1.20
   H2O_H2O + Maltoheptaose_C42H72O36 → D Glucose + Maltohexaose_C36H62O31  (cytosol)
   Genes: YP3545 or malZ

46. Maltodextrin glucosidase (maltohexaose), EC 3.2.1.20
   H2O_H2O + Maltohexaose_C36H62O31 → D Glucose + Maltopentaose_C30H52O26  (cytosol)
   Genes: YP3545 or malZ

47. Amylomaltase_(maltopentaose), EC 2.4.1.25
   Maltose_C12H22O11 + Maltopentaose_C30H52O26 → D Glucose + Maltohexaose_C36H62O31  (cytosol)
   Genes: malQ

48. Maltodextrin glucosidase (maltopentaose), EC 3.2.1.20, 3.2.1.74
   H2O_H2O + Maltopentaose_C30H52O26 → D Glucose + Maltotetraose_C24H42O21  (cytosol)
   Genes: YP3545 or malZ

49. Amylomaltase_(maltotetraose), EC 2.4.1.25
   Maltose_C12H22O11 + Maltotetraose_C24H42O21 → D Glucose + Maltopentaose_C30H52O26  (cytosol)
   Genes: malQ

50. Maltodextrin glucosidase (maltotetraose)
   H2O_H2O + Maltotetraose_C24H42O21 → D Glucose + Maltotriose_C18H32O16  (cytosol)
   Genes: YP3545 or malZ

51. Amylomaltase_(maltotriose), EC 2.4.1.25
   Maltose_C12H22O11 + Maltotriose_C18H32O16 → D Glucose + Maltotetraose_C24H42O21  (cytosol)
   Genes: malQ

52. Maltodextrin glucosidase (maltotriose), EC 3.2.1.20
   H2O_H2O + Maltotriose_C18H32O16 → D Glucose + Maltose_C12H22O11  (cytosol)
   Genes: YP3545 or malZ

53. UDPglucose 4 epimerase, EC 5.1.3.2
   UDPglucose_C15H22N2O17P2 ⇌ UDPgalactose_C15H22N2O17P2  (cytosol)
   Genes: galE

54. altronate_hydrolase, EC 4.2.1.7
   D Altronate → 2 Dehydro 3 deoxy D gluconate + H2O_H2O  (cytosol)
   Genes: uxaA

55. D mannonate hydrolyase, EC 4.2.1.8
   D Mannonate ⇌ 2 Dehydro 3 deoxy D gluconate + H2O_H2O  (cytosol)
   Genes: uxuA

56. N acetylglucosamine 6 phosphate deacetylase, EC 3.5.1.25
   N Acetyl D glucosamine 6 phosphate + H2O_H2O → Acetate_C2H3O2 + D Glucosamine 6 phosphate  (cytosol)
   Genes: nagA

57. glucosamine 6 phosphate deaminase, EC 3.5.99.6
   D Glucosamine 6 phosphate + H2O_H2O → D Fructose 6 phosphate + Ammonium_H4N  (cytosol)
   Genes: nagB

58. fatty acid oxidation (Butanoyl CoA )
   Butanoyl CoA + FAD + H2O_H2O + NAD+ → Acetoacetyl CoA + FADH2 + H_H + Nicotinamide adenine dinucleotide reduced  (cytosol)
   Genes: (fadB and fadE) or (fadJ and fadE)

59. a galactosidase (melibiose), EC 3.2.1.22
   H2O_H2O + Melibiose_C12H22O11 → D Galactose + D Glucose  (cytosol)
   Genes: YP3545 or malZ or galA

60. Galactosylglycerol_galactohydrolase, EC 3.2.1.108, 3.2.1.23
   Galactosylglycerol_C9H18O8 + H2O_H2O → D Galactose + Glycerol_C3H8O3  (cytosol)
   Genes: bgaB or lacZ

61. Phosphoglycolate_phosphatase, EC 3.1.3.18
   2 Phosphoglycolate + H2O_H2O → Glycolate_C2H3O3 + Phosphate_HO4P  (cytosol)
   Genes: gph

62. Phosphate_acetyltransferase, EC 2.3.1.222, 2.3.1.8
   Phosphate_HO4P + Propanoyl CoA → CoA + Propanoyl phosphate  (cytosol)
   Genes: pta

63. trehalose 6 phosphate hydrolase, EC 3.2.1.122, 3.2.1.93
   H2O_H2O + alpha alpha Trehalose 6 phosphate → D Glucose 6 phosphate + D Glucose  (cytosol)
   Genes: treC

64. L arabinose isomerase, EC 5.3.1.4, 5.3.1.5
   L Arabinose ⇌ L Ribulose  (cytosol)
   Genes: araA

65. hydroxypyruvate_isomerase, EC 5.3.1.22
   Hydroxypyruvate_C3H3O4 ⇌ 2 Hydroxy 3 oxopropanoate  (cytosol)
   Genes: hfi1

66. Methylmalonyl CoA mutase, EC 5.4.99.2
   Succinyl CoA → R Methylmalonyl CoA  (cytosol)
   Genes: gapfilled

67. methylmalonyl CoA epimerase, EC 5.1.99.1
   R Methylmalonyl CoA ⇌ S Methylmalonyl CoA  (cytosol)
   Genes: gapfilled

68. 2 Oxobutanoate formate lyase, EC 2.3.1, 2.3.1.54
   2 Oxobutanoate + CoA → Formate_CH1O2 + Propanoyl CoA  (cytosol)
   Genes: pflB

69. phosphomannomutase, EC 5.4.2.8
   D Mannose 1 phosphate ⇌ D Mannose 6 phosphate  (cytosol)
   Genes: manB1 or manB2

70. phosphopentomutase 2 (deoxyribose), EC 5.4.2.7
   2 Deoxy D ribose 1 phosphate ⇌ 2 Deoxy D ribose 5 phosphate  (cytosol)
   Genes: deoB

71. deoxyribose phosphate aldolase, EC 4.1.2.4
   2 Deoxy D ribose 5 phosphate → Acetaldehyde_C2H4O + Glyceraldehyde 3 phosphate  (cytosol)
   Genes: deoC1 or deoC2 or deoC3

72. L rhamnose isomerase, EC 5.3.1.14
   L Rhamnose ⇌ L Rhamnulose  (cytosol)
   Genes: rhaA

73. Taurine_dioxygenase, EC 1.14.11.17
   2 Oxoglutarate + O2_O2 + Taurine_C2H7NO3S → Aminoacetaldehyde_C2H6NO + CO2_CO2 + H_H + Sulfite_O3S + Succinate_C4H4O4  (cytosol)
   Genes: tauD

74. xylose_isomerase, EC 5.3.1.5
   D Xylose ⇌ D Xylulose  (cytosol)
   Genes: xylA

Subsystem: Alternate Carbon Metabolism